Olfr1251 (MGI:MGI:3031085)
GO-CAM causal activity model. Organism: Mus musculus.

Annotated activities:
- Or4a78 acts causally upstream of or within G protein-coupled receptor signaling pathway [sequence alignment: PMID 14611657]
- Or4a78 acts causally upstream of or within sensory perception of smell [sequence alignment: PMID 14611657]
- Or4a78 has olfactory receptor activity [sequence alignment: PMID 14611657]
Other statements:
- Or4a78 (located in membrane) [sequence alignment: PMID 14611657]